santalene biosynthesis I

Organisms with evidence: Santalum album, Solanum habrochaites
Source: PlantCyc 17.0

Identifier: PWY-6254
Pathway class: Sesquiterpenoid Biosynthesis
Linked pathways: (2Z,6Z)-farnesyl pyrophosphate -> trans, trans-farnesyl pyrophosphate biosynthesis
Expected taxonomic range: Viridiplantae
References: PMID 19155349, 18541135, 17045624

Summary:
Sandalwood is grown in India, Australia and China, the scented wood and oil are prized for their fragrances and use in cosmetics and medicinal use [PMID 17045624]. The oil is produced by the heartwood and the oil components have been isolated and characterized in Santalum album, S. spicatum and the chinese sandal. In addtion to the santanols it is composed of sesquiterpenoids mainly the (+)-α-santalene and the β-santalene and a host of other terpenes in minor and varying quantities. Four structural classes of sesquiterpenoids have been isolated and found as co-occuring sesquiterpenes; (+)-α-santalene, β-santalene and bergamotene; and b-curcumene; b-bisabolene and a-bisabolol and along with four unidentified sesquiterpenes [PMID 17045624]. The lack common structural intermediate between these compounds is said to indicate the possibility of 4 different classes of sesquiterpene cyclases to present in sandal wood trees.

Steps:
1. (2Z,6Z)-farnesyl pyrophosphate => (-)-β-santalene + pyrophosphate (EC 4.2.3; RXN-10568)
   no enzyme is linked to this step in the database
2. (2Z,6Z)-farnesyl pyrophosphate => pyrophosphate + (+)-α-santalene (EC 4.2.3.50; RXN-10567)
   enzyme: santalene and bergamontene synthase [Solanum habrochaites], encoded by SBS; evidence: PMID 19155349. Note: A cDNA clone was isolated from wild tomato Solanum habrochaites and the expressed in E.coli the recombinant protein was purified. The expressed protein was shown to be a terpene synthase acting specifically on (2Z,6Z)-farnesyl pyrophosphate to produce three major terpenes (-)-endo-α-bergamotene (+)-endo-β-bergamotene and santalene.

Genes (1): SBS
